RHEA:42660: UDP-N-acetylglucosamine 3-dehydrogenase

Enzyme classification: EC 1.1.1.374, UDP-N-acetylglucosamine 3-dehydrogenase
Equation: UDP-N-acetyl-alpha-D-glucosamine + NAD(+) = UDP-2-acetamido-3-dehydro-2-deoxy-alpha-D-glucopyranose + NADH + H(+)
Left side:
- UDP-N-acetyl-alpha-D-glucosamine [UDP-N-acetyl-α-D-glucosamine(2−)]: CHEBI:57705; formula C17H25N3O17P2, charge -2; SMILES CC(=O)N[C@H]1[C@@H](OP(=O)([O-])OP(=O)([O-])OC[C@H]2O[C@@H](n3ccc(=O)[nH]c3=O)[C@H](O)[C@@H]2O)O[C@H](CO)[C@@H](O)[C@@H]1O
- NAD(+) [NAD(1−)]: CHEBI:57540; formula C21H26N7O14P2, charge -1; SMILES NC(=O)c1ccc[n+]([C@@H]2O[C@H](COP(=O)([O-])OP(=O)([O-])OC[C@H]3O[C@@H](n4cnc5c(N)ncnc54)[C@H](O)[C@@H]3O)[C@@H](O)[C@H]2O)c1
Right side:
- UDP-2-acetamido-3-dehydro-2-deoxy-alpha-D-glucopyranose [UDP-2-acetamido-2-deoxy-3-dehydro-α-D-glucopyranose(2−)]: CHEBI:78981; formula C17H23N3O17P2, charge -2; SMILES CC(=O)N[C@@H]1C(=O)[C@H](O)[C@@H](CO)O[C@@H]1OP(=O)([O-])OP(=O)([O-])OC[C@H]1O[C@@H](n2ccc(=O)[nH]c2=O)[C@H](O)[C@@H]1O
- NADH [NADH(2−)]: CHEBI:57945; formula C21H27N7O14P2, charge -2; SMILES NC(=O)C1=CN([C@@H]2O[C@H](COP(=O)([O-])OP(=O)([O-])OC[C@H]3O[C@@H](n4cnc5c(N)ncnc54)[C@H](O)[C@@H]3O)[C@@H](O)[C@H]2O)C=CC1
- H(+) [hydron]: CHEBI:15378; formula H, charge 1; SMILES [H+]
Reaction SMILES (left to right): CC(=O)N[C@H]1[C@@H](OP(=O)([O-])OP(=O)([O-])OC[C@H]2O[C@@H](N3C=CC(=O)NC3=O)[C@H](O)[C@@H]2O)O[C@H](CO)[C@@H](O)[C@@H]1O.NC(=O)C1=CC=C[N+]([C@@H]2O[C@H](COP(=O)([O-])OP(=O)([O-])OC[C@H]3O[C@@H](N4C=NC5=C4N=CN=C5N)[C@H](O)[C@@H]3O)[C@@H](O)[C@H]2O)=C1>>CC(=O)N[C@@H]1C(=O)[C@H](O)[C@@H](CO)O[C@@H]1OP(=O)([O-])OP(=O)([O-])OC[C@H]1O[C@@H](N2C=CC(=O)NC2=O)[C@H](O)[C@@H]1O.NC(=O)C1=CN([C@@H]2O[C@H](COP(=O)([O-])OP(=O)([O-])OC[C@H]3O[C@@H](N4C=NC5=C4N=CN=C5N)[C@H](O)[C@@H]3O)[C@@H](O)[C@H]2O)C=CC1.[H+]
Status: approved, chemically balanced.
Cross-references: KEGG R10785; MetaCyc RXN-15615

Enzymes curated in Swiss-Prot (2 proteins, 2 organisms):
- Acidithiobacillus ferrooxidans (strain ATCC 23270 / DSM 14882 / CIP 104768 / NCIMB 8455) (Ferrobacillus ferrooxidans (strain ATCC 23270)): gnnA, UDP-N-acetylglucosamine 3-dehydrogenase (B7JA34; physiological direction left-to-right; experimental; PMID:15044494, PMID:33200610)
- Methanococcus maripaludis (strain DSM 14266 / JCM 13030 / NBRC 101832 / S2 / LL): MMP0352, UDP-N-acetylglucosamine 3-dehydrogenase (Q6M0B9; experimental; PMID:18634748)

Literature: PMID:18634748
